oxymatrine
Cavia porcellus, Comparative Toxicogenomics Database, MeSH C037573

Effects on cell and tissue processes:
- oxymatrine results in increased positive regulation of delayed rectifier potassium channel activity, in Myocytes, Cardiac (PMID 23103450)
- oxymatrine results in increased positive regulation of delayed rectifier potassium channel activity, in Cells, Cultured (PMID 23103450)
- oxymatrine results in increased positive regulation of transcription by RNA polymerase II, in Myocytes, Cardiac (PMID 23103450)
- oxymatrine results in increased positive regulation of transcription by RNA polymerase II, in Cells, Cultured (PMID 23103450)
